Candidate Homo sapiens genes, from OCR of the figure and alias matching: GRB2, FRS2, SPRY2

Caption: Sprouty is a rapidly inducible negative regulator of fibroblast growth factor (FGF) pathway signaling. The figure shows a model describing the interaction of murine Sprouty2 (mSPRY2) with other key signaling proteins in the FGF signaling pathway. In the upper panel, the FGF pathway is shown signaling the activation of MAP kinase/ERK2 via the FGFR, FRS2, Shp2, Grb2, Sos, Ras and Raf pathway. In the lower panel Sprouty2 (SPRY2) is shown binding FRS2 and Grb2 and displacing Shp2 from FRS2 and Grb2, thereby preventing subsequent activation of the Sos, Ras-GAP, Raf pathway, resulting in net inhibition of MAP kinase/ERK2 activation.
Paper: Growth factor signaling in lung morphogenetic centers: automaticity, stereotypy and symmetry. David Warburton, et al. Respir Res. 2003;4(1):5-5. PMC185249, F3
Pathway figure: Sprouty is a rapidly inducible negative regulator of fibroblast growth factor (FGF) pathway signaling
